Organism: Homo sapiens
Assembly: Heterodimer

Components:
1. ITGAV (Integrin alpha-V, UniProt P06756), 1 copy
2. ITGB5 (Integrin beta-5, UniProt P18084), 1 copy

Ligands: Vitronectin (P04004)
Reactome: R-HSA-1299497, R-HSA-1236906
ChEMBL targets: CHEMBL2096675
Evidence: physical interaction evidence used in manual assertion (ECO:0000353); intact:EBI-2436006
References: PMID 19693543, PMID 12297042

Complex: Integrin alphav-beta5 complex
Complex Portal accession: CPX-1796
Also called: alpha-v/beta-5 integrin complex; alphav-beta5 integrin complex

Cell adhesion, bi-directional signaling receptor which functions as a link between the extra-cellular matrix and the cytoskeleton. Receptor for vitronectin, cytotactin, fibronectin, fibrinogen, laminin, matrix metalloproteinase-2, osteopontin, osteomodulin, prothrombin, thrombospondin and von Willebrands Factor which it binds via the sequence R-G-D in the ligand.

Properties: Heterodimer of an alpha and a beta subunit. The alpha subunit is composed of an heavy and a light chain linked by a disulfide bond. The ligand-binding site forms in a region at the intersection of the integrin alpha-chain beta-propeller and the betaI domain, with the alpha chain being central in determining ligand specificity.

Gene Ontology: alphav-beta5 integrin complex (GO:0034684); transmembrane signaling receptor activity (GO:0004888); integrin-mediated signaling pathway (GO:0007229); cell-matrix adhesion (GO:0007160); wound healing, spreading of epidermal cells (GO:0035313)